# Proactivator polypeptide (gene PSAP, UniProt P07602, HMDBP01673, locus 10q21-q22); also called A1 activator, CSAct, Cerebroside sulfate activator, Co-beta-glucosidase, Component C, Dispersin, Glucosylceramidase activator, Protein A, Protein C, SAP-1, SAP-2, Saposin-A, Saposin-B, Saposin-B-Val, Saposin-C, Saposin-D, Sphingolipid activator protein 1, Sphingolipid activator protein 2, Sulfatide/GM1 activator

Organism: Homo sapiens
Type: enzyme
Location: Lysosome
General function: Involved in lipid metabolic process
Specific function: Saposin-D is a specific sphingomyelin phosphodiesterase activator (EC 3.1.4.12)
Domains: SapB_2 (PF03489), SapA (PF02199), SapB_1 (PF05184)

## Associated metabolites
3-O-Sulfogalactosylceramide (d18:1/24:0) (PMID 1350885); SM(d18:1/18:0); LysoSM(d18:1); SM(d18:0/16:0); SM(d18:1/16:0); SM(d16:1/24:1(15Z)); SM(d17:1/24:0); SM(d17:1/24:1(15Z)); SM(d18:1/24:0); SM(d18:1/26:0); SM(d19:1/24:1(15Z)); LysoSM(d18:0); SM(d18:0/12:0); SM(d18:0/14:0); SM(d18:0/18:0); SM(d18:0/18:1(11Z)); SM(d18:0/18:1(9Z)); SM(d18:0/20:0); SM(d18:0/22:0); SM(d18:0/22:1(13Z)); SM(d18:0/23:0); SM(d18:0/24:0); SM(d18:0/24:1(15Z)); SM(d18:1/12:0); SM(d18:1/14:0); SM(d18:1/18:1(11Z)); SM(d18:1/18:1(9Z)); SM(d18:1/20:0); SM(d18:1/22:0); SM(d18:1/22:1(13Z)); SM(d18:1/23:0); SM(d18:1/24:1(15Z)); SM(d18:1/26:1(17Z)); SM(d18:0/14:1(9Z)(OH)); SM(d18:0/16:1(9Z)(OH)); SM(d18:0/16:1(9Z)); SM(d18:0/20:2(11Z,14Z)); SM(d18:0/22:1(13Z)(OH)); SM(d18:0/22:2(13Z,16Z)(OH)); SM(d18:0/22:3(10Z,13Z,16Z)); SM(d18:0/24:1(15Z)(OH))

## Gene Ontology
Component: intracellular membrane-bounded organelle; membrane-bounded organelle; organelle; vacuole; lytic vacuole; lysosome
Process: sphingolipid metabolic process; membrane lipid metabolic process; cellular lipid metabolic process; lipid metabolic process; primary metabolic process; metabolic process

## References
PMID 19159218, PMID 15489334, PMID 7866401, PMID 2515150, PMID 2498298, PMID 2842863, PMID 1612590, PMID 8323276, PMID 1958198, PMID 2013321, PMID 2717620, PMID 8370464, PMID 2825202, PMID 2868718, PMID 3242555, PMID 2209618, PMID 3442600, PMID 2845979, PMID 3048308, PMID 10562467, PMID 7730378, PMID 11180632, PMID 10406958, PMID 12510003, PMID 10510427, PMID 12518053, PMID 2302219, PMID 2320574, PMID 2019586, PMID 1371116, PMID 2060627, PMID 10196694, PMID 10682309, PMID 11309366, PMID 15773042, PMID 17919309